XMP biosynthesis via de novo pathway in Streptococcus pyogenes serotype M6 (strain ATCC BAA-946 / MGAS10394)

Class: Purine metabolism

Sub-pathway: XMP from IMP
Step 1 of 1: Inosine-5'-monophosphate dehydrogenase, gene guaB (M6_Spy1875), UniProt Q5X9A3, EC 1.1.1.205
  IMP + NAD(+) + H2O = XMP + NADH + H(+) [RHEA:11708]
  Cofactors: K(+)
  Regulation: Mycophenolic acid (MPA) is a non-competitive inhibitor that prevents formation of the closed enzyme conformation by binding to the same site as the amobile flap. In contrast, mizoribine monophosphate (MZP) is a competitive inhibitor that induces the closed conformation. MPA is a potent inhibitor of mammalian IMPDHs but a poor inhibitor of the bacterial enzymes. MZP is a more potent inhibitor of bacterial IMPDH.
  Evidence for the pathway: by sequence model
